# Nfatc3 (nuclear factor of activated T cells, cytoplasmic, calcineurin dependent 3)

Organism: Mus musculus
Source: TRRUST v2
Content: regulatory links found by sentence-based text mining and checked by hand

Activated targets (2):
- Il2 (interleukin 2): PMID 7739550
- Mir23a (microRNA 23a): PMID 23929433

Repressed targets (1):
- B3gat1 (beta-1,3-glucuronyltransferase 1): PMID 19147493
